Cdh1 (MGI:MGI:88354)
Organism: Mus musculus
Type: Gene Ontology causal activity model

Annotated activities:
- Cdh1 has alpha-catenin binding; input Ctnna1 [PMID 8853988]
- Cdh1 has beta-catenin binding; input Ctnnb1 [PMID 15057752]
- Cdh1 has calcium ion binding [PMID 12460580]
- Cdh1 has cytoskeletal protein binding [PMID 2519616]
- Cdh1 has identical protein binding; input Cdh1 [PMID 12460580]
- Cdh1 acts causally upstream of or within regulation of protein localization to cell surface [PMID 15775979]
- Cdh1 acts causally upstream of or within cochlea development [PMID 21925491]
- Cdh1 acts causally upstream of or within in utero embryonic development [PMID 15775979]
- Cdh1 acts causally upstream of or within intestinal epithelial cell development [PMID 22766025]
- Cdh1 acts causally upstream of or within calcium-dependent cell-cell adhesion [PMID 15023525]
- Cdh1 acts causally upstream of or within regulation of branching involved in salivary gland morphogenesis [PMID 18816447]
- Cdh1 acts causally upstream of or within cellular response to amino acid stimulus (occurs in liver) [PMID 20548288]
- Cdh1 acts causally upstream of or within salivary gland cavitation [PMID 18816447]
- Cdh1 acts causally upstream of or within epithelial cell morphogenesis [PMID 22766025]
- Cdh1 acts causally upstream of or within positive regulation of cell-cell adhesion [PMID 2519616]
- Cdh1 acts causally upstream of or within establishment of skin barrier [PMID 15775979]
- Cdh1 acts causally upstream of or within trophectodermal cell differentiation (occurs in trophectoderm; results in acquisition of features of trophectodermal cell) [PMID 17138661]
- Cdh1 acts causally upstream of or within obsolete regulation of cysteine-type endopeptidase activity [PMID 15192701]
- Cdh1 acts causally upstream of or within sensory perception of sound [PMID 21925491]
- Cdh1 acts causally upstream of or within cell-cell adhesion [PMID 15148305]
- Cdh1 acts causally upstream of or within negative regulation of protein localization to plasma membrane (occurs in epiblast cell) [PMID 17507657]
- Cdh1 acts causally upstream of or within protein metabolic process [PMID 12655059]
- Cdh1 acts causally upstream of or within regulation of neuron migration [PMID 23434913]
- Cdh1 acts causally upstream of or within regulation of protein localization [PMID 15775979]
- Cdh1 acts causally upstream of or within bicellular tight junction assembly [PMID 15775979]
- Cdh1 acts causally upstream of or within negative regulation of protein processing [PMID 17344476]
- Cdh1 acts causally upstream of or within actin cytoskeleton organization (occurs in epiblast cell) [PMID 17507657]
- Cdh1 acts causally upstream of or within cell-cell adhesion mediated by cadherin (occurs in epiblast cell) [PMID 17507657]
- Cdh1 acts causally upstream of or within negative regulation of epithelial cell proliferation [PMID 22766025]
- Cdh1 acts causally upstream of or within negative regulation of canonical Wnt signaling pathway [PMID 22766025]
- Cdh1 has protein binding; input Rrm2 [PMID 12655059]
- Cdh1 has protein binding; input Pmp22 [PMID 27583434]
- Cdh1 has protein binding; input Ptprt [PMID 16973135]
- Cdh1 has protein binding; input Cbll1 [PMID 11836526]
- Cdh1 has protein binding; input Psen1 [PMID 15192701]
- Cdh1 has protein binding; input Arvcf [PMID 11058098]
- Cdh1 has protein binding; input Jup [PMID 12847106]
- Cdh1 has protein binding; input Ctnnb1 [PMID 16368433]
- Cdh1 has protein domain specific binding; input Ctnnd1 [PMID 18794329]
Other statements:
- Cdh1 (located in adherens junction (part of embryo)) [PMID 8582267]
- Cdh1 (located in adherens junction (part of extraembryonic visceral endoderm)) [PMID 23824574]
- Cdh1 (located in adherens junction (part of intestinal epithelial cell)) [PMID 33129760]
- Cdh1 (located in adherens junction (part of keratinocyte)) [PMID 15630473]
- Cdh1 (located in adherens junction (part of primitive endoderm)) [PMID 23824574]
- Cdh1 (located in adherens junction (part of trophectoderm; part of trophectodermal cell)) [PMID 15788452]
- Cdh1 (located in adherens junction) [PMID 15292239]
- Cdh1 (located in apical junction complex (part of reticular membrane; part of Deiter's cell)) [PMID 17130295]
- Cdh1 (located in apical junction complex) [PMID 24385580]
- Cdh1 (located in apical part of cell (part of cerebral cortex; part of epithelial cell)) [PMID 14758363]
- Cdh1 (located in axon (part of spinal cord dorsal horn)) [PMID 17392463]
- Cdh1 (located in axon terminus (part of spinal cord dorsal horn)) [PMID 17392463]
- Cdh1 (located in basolateral plasma membrane (part of cochlear inner hair cell)) [PMID 20016102]
- Cdh1 (located in basolateral plasma membrane (part of intestinal epithelial cell)) [PMID 23266329]
- Cdh1 (located in basolateral plasma membrane (part of intestinal epithelial cell; part of intestine epithelium)) [PMID 20551175]
- Cdh1 (located in basolateral plasma membrane (part of luminal epithelial cell of mammary gland)) [PMID 20089884]
- Cdh1 (located in basolateral plasma membrane (part of trophectodermal cell; part of trophectoderm)) [PMID 15788452]
- Cdh1 (located in basolateral plasma membrane) [PMID 20637190]
- Cdh1 (located in cell periphery) [PMID 26116661]
- Cdh1 (located in cell surface (part of epithelial cell; part of urinary system)) [PMID 11511678]
- Cdh1 (located in cell-cell junction (part of 2-cell stage embryo)) [PMID 18423437]
- Cdh1 (located in cell-cell junction (part of 4-8 cell stage embryo)) [PMID 18423437]
- Cdh1 (located in cell-cell junction (part of compacted morula)) [PMID 18423437]
- Cdh1 (located in cell-cell junction (part of ectodermal cell)) [PMID 21377456]
- Cdh1 (located in cell-cell junction (part of embryo)) [PMID 18423437]
- Cdh1 (located in cell-cell junction (part of embryo; part of early embryonic cell (metazoa))) [PMID 17138661]
- Cdh1 (located in cell-cell junction (part of epithelial cell)) [PMID 11511678]
- Cdh1 (located in cell-cell junction (part of mammary gland epithelial cell)) [PMID 18604197]
- Cdh1 (located in cell-cell junction (part of metanephros)) [PMID 9950951]
- Cdh1 (located in cell-cell junction (part of mouse)) [PMID 9864371]
- Cdh1 (located in cell-cell junction (part of submandibular gland primordium epithelium; part of epithelial cell)) [PMID 18816447]
- Cdh1 (located in cell-cell junction) [PMID 20089884]
- Cdh1 (located in cytoplasm) [PMID 23637336]
- Cdh1 (located in microvillus) [PMID 33129760]
- Cdh1 (located in plasma membrane (part of cornea epithelium; part of epithelial cell)) [PMID 16466397]
- Cdh1 (located in plasma membrane (part of future neurohypophysis)) [PMID 18287078]
- Cdh1 (located in plasma membrane (part of islets of Langerhans)) [PMID 15739225]
- Cdh1 (located in plasma membrane (part of lens)) [PMID 19623612]
- Cdh1 (located in plasma membrane (part of skin)) [PMID 18692037]
- Cdh1 (located in plasma membrane (part of trophectodermal cell; part of trophectoderm)) [PMID 16418220]
- Cdh1 (located in plasma membrane) [PMID 12060406]
- Cdh1 (located in plasma membrane) [PMID 33653874]
- Cdh1 (part of catenin complex) [PMID 8853988]